Cytochromes-C550-Red (cpd26787) in ModelSEED biochemistry

formula C34H32FeN4O4R2S2, charge -2; SMILES *SC(C)C1=C(C)C2=[N+]3C1=Cc1c(C)c(CCC(=O)[O-])c4[n]1[Fe-2]31[n]3c(c(C)c(C(C)S*)c3=C2)=CC2=[N+]1C(=C4)C(CCC(=O)[O-])=C2C

Synonyms: a reduced cytochrome c550

MetaCyc Cytochromes-C550-Red

Formed in:
- H2O + Aliphatic-Amines + Cytochromes-C550-Ox <=> NH3 + 2 H+ + Aldehydes + Cytochromes-C550-Red (rxn19151, EC 1.4.2.-)
- 2 Cytochromes-C550-Ox + Primary-Alcohols <=> 2 H+ + Aldehydes + 2 Cytochromes-C550-Red (rxn21643, EC 1.1.2.8)
- H2O + Alkylamines + 2 Cytochromes-C550-Ox <=> NH3 + 2 H+ + Aldehydes + 2 Cytochromes-C550-Red (rxn22909, EC 1.4.2.-)
- H2O + Aliphatic-Amines + 2 Cytochromes-C550-Ox <=> NH3 + 2 H+ + Aldehydes + 2 Cytochromes-C550-Red (rxn57525)
- n-Butanol + 2 Cytochromes-C550-Ox <=> 2 H+ + Butanal + 2 Cytochromes-C550-Red (rxn57573)
- 1,2-Ethanediol + 2 Cytochromes-C550-Ox <=> 2 H+ + Glycolaldehyde + 2 Cytochromes-C550-Red (rxn58189)